Reaction catalysed:
- 6-phospho-beta-D-glucosyl-(1->4)-D-glucose + H2O = D-glucose 6-phosphate + D-glucose
Rhea reactions: 6-phospho-beta-D-glucosyl-(1->4)-D-glucose + H2O = D-glucose 6-phosphate + D-glucose (RHEA:10772)
Cofactors recorded on its proteins: NAD(+) (3), Mn(2+) (2), Co(2+) (1), Ni(2+) (1), a divalent metal cation (1)
Pathways recorded on its proteins:
- Carbohydrate metabolism; beta-glucoside metabolism (1)

Swiss-Prot proteins (12 in 5 organisms):
- Bacillus subtilis (strain 168): bglA (P42973), bglC (P42403), bglH (P40740), gmuD (O05508), licH (P46320)
- Clostridium longisporum: abgA (Q46130)
- Dickeya chrysanthemi (Pectobacterium chrysanthemi) (Erwinia chrysanthemi): arbB (P26206)
- Escherichia coli (strain K12): ascB (P24240), bglA (Q46829), bglB (P11988), chbF (P17411)
- Thermotoga maritima (strain ATCC 43589 / DSM 3109 / JCM 10099 / NBRC 100826 / MSB8): bglT (Q9X108)

This is EC 3.2.1.86, 6-phospho-beta-glucosidase.
Other names: phospho-beta-glucosidase; phosphocellobiase
Class: Hydrolases (EC 3.-.-.-) > Glycosylases (EC 3.2.-.-) > Glycosidases, i.e. enzymes hydrolyzing O- and S-glycosyl compounds (EC 3.2.1.-)
Comments:
- Also hydrolyzes several other phospho-beta-D-glucosides, but not their non-phosphorylated forms.
